Pathway figure: Plasma Macrophage Migration Inhibitory Factor as a Biomarker of Thromboinflammatory Dysregulation in Anti-Neutrophil Cytoplasmic Antibody-Associated Vasculitis
Paper: Plasma Macrophage Migration Inhibitory Factor as a Biomarker of Thromboinflammatory Dysregulation in Anti-Neutrophil Cytoplasmic Antibody-Associated Vasculitis. Tie-Gang Lv, et al. Arch Rheumatol. 2026 Apr;41(2). PMC13083770, SF1
Candidate Homo sapiens genes, from OCR of the figure and alias matching: MIF, TF, MPO

Caption: Schematic representation of the proposed pathogenic amplification loop linking migration inhibitory factor (MIF), neutrophil activation, anti-neutrophil cytoplasmic antibody (ANCA), NETosis, tissue factor (TF) release, and coagulation in ANCA-associated vasculitis (AAV). Elevated circulating or tissue MIF binds to CXCR4/CD74 on resting neutrophils, and primes these. Upon subsequent encounter with ANCA autoantibodies, primed neutrophils undergo full activation via Fcγ receptors and PR3/MPO engagement. Activated neutrophils release TF-bearing microparticles, and form neutrophil extracellular traps (NETs) decorated with TF. These procoagulant structures trigger extrinsic coagulation pathway activation and thrombin generation. In turn, thrombin further upregulates the endothelial MIF release, and activates platelets, which serve as both an important source of circulating MIF and a target of MIF-mediated activation. The resulting complement activation, endothelial injury, and microthrombosis amplify the inflammatory-thrombotic cycle characteristic of active AAV. The model integrates clinical MIF-coagulation correlations and experimental evidence, showing the ANCA-induced TF and NET release
